Lipoprotein biosynthesis (diacylglyceryl transfer) in Streptococcus pneumoniae (strain ATCC BAA-255 / R6)

Class: Protein modification

Member: Phosphatidylglycerol--prolipoprotein diacylglyceryl transferase, gene lgt (spr1269), UniProt Q8DPA3, EC 2.5.1.145
  L-cysteinyl-[prolipoprotein] + a 1,2-diacyl-sn-glycero-3-phospho-(1'-sn-glycerol) = an S-1,2-diacyl-sn-glyceryl-L-cysteinyl-[prolipoprotein] + sn-glycerol 1-phosphate + H(+) [RHEA:56712]
  Location: Cell membrane; Multi-pass membrane protein
  Function: Catalyzes the transfer of the diacylglyceryl group from phosphatidylglycerol to the sulfhydryl group of the N-terminal cysteine of a prolipoprotein, the first step in the formation of mature lipoproteins.
  Evidence for the pathway: by sequence model
